GLCE: pathway-derived functional interactions
Reactome functional interaction network. Organism: Homo sapiens.

- GLCE acts on [catalysis] AGRN, GPC1, GPC2, GPC3, GPC4, GPC5, GPC6, HSPG2, SDC1, SDC2, SDC3, SDC4.